Canonical Rho signaling pathways were identified in a phosphoproteomics screen of HIV-1 signaling via CD4 and CCR5
HIV signaling through CD4 and CCR5 activates Rho family GTPases that are required for optimal infection of primary CD4+ T cells. Mark B. Lucera, et al. Retrovirology. 2017;14:4. PMC5259950, F6

Canonical Rho signaling pathways were identified in a phosphoproteomics screen of HIV-1 signaling via CD4 and CCR5. Phosphoproteomic analysis reveals that numerous Rho family GTPase and ROCK signaling members are dysregulated (purple) in response to HIV exposure compared with a similarly prepared microvesicle control. Network analysis was performed using Ingenuity Pathway Analysis software

Text mining of the figure suggests these Homo sapiens genes: LBP, FN1, EGF, F2R, CD14, GRB2, GNG12, FGD3, FGD1, TRIO, FLNA, CRK, CDC42, GIT1, RHOA, DOCK1, PXN, APC, BAIAP2, VCL, GSN
